Neuraminidase (gene NA, UniProt Q9W7Y7, HMDBP14303)

Organism: Influenza A virus (A/Hong Kong/156/97(H5N1))
EC: 3.2.1.18
Specific function: Catalyzes the removal of terminal sialic acid residues from viral and cellular glycoconjugates. Cleaves off the terminal sialic acids on the glycosylated HA during virus budding to facilitate virus release. Additionally helps virus spread through the circulation by further removing sialic acids from the cell surface. These cleavages prevent self-aggregation and ensure the efficient spread of the progeny virus from cell to cell. Otherwise, infection would be limited to one round of replication. Described as a receptor-destroying enzyme because it cleaves a terminal sialic acid from the cellular receptors. May facilitate viral invasion of the upper airways by cleaving the sialic acid moieties on the mucin of the airway epithelial cells. Likely to plays a role in the budding process through its association with lipid rafts during intracellular transport. May additionally display a raft-association independent effect on budding. Plays a role in the determination of host range restriction on replication and virulence. Sialidase activity in late endosome/lysosome traffic seems to enhance virus replication.
Domains: Neur (PF00064)

Gene Ontology:
Biological process: viral budding from plasma membrane; carbohydrate metabolic process
Cellular component: virion membrane; host cell plasma membrane; integral to membrane
Molecular function: exo-alpha-(2->3)-sialidase activity; exo-alpha-(2->6)-sialidase activity; exo-alpha-(2->8)-sialidase activity; metal ion binding

References:
PMID 9658115, PMID 9430591, PMID 16192481, PMID 15567494, PMID 15744059, PMID 9482438